Pathway figure: Mineralization of Decachlorobiphenyl in Concrete Using Alcohol Washing Followed by UV Irradiation
Paper: PMC13220846
